Target: SFT2D2
Organism: Homo sapiens
Identifier: O95562
Protein name: Vesicle transport protein SFT2B

Regulation collected from pathway and interaction resources:
- FOXP3 (Forkhead box protein P3) regulates transcription of SFT2D2 [HTRIdb; PMID 20554955]

Intercellular roles and location: intracellular, transmembrane